MNXR163845: reaction in the MetaNetX namespace

Reaction: Histidyltryptophyldiketopiperazine = Dehydrohistidyltryptophyldiketopiperazine
Not balanced or not checked.
Compounds:
- Histidyltryptophyldiketopiperazine (MNXM1100391; keggC:C22162), C17H17N5O2, charge 0, SMILES O=C1NC(CC2=CNC3=CC=CC=C23)C(=O)NC1CC1=CNC=N1
- Dehydrohistidyltryptophyldiketopiperazine (MNXM1100738; chebi:182170), C17H15N5O2, charge 0, SMILES O=C1NC(CC2=CNC3=C2C=CC=C3)C(=O)N/C1=C/C1=CN=CN1
EC numbers: 1.-.-.-

The same reaction in each source database:
- KEGG R12438: Histidyltryptophyldiketopiperazine <=> Dehydrohistidyltryptophyldiketopiperazine
